CADPS
Type: protein
Organism: Homo sapiens
Identifier: Q9ULU8
Protein name: Calcium-dependent secretion activator 1

Curated causal relations that act on it:
1. phosphatidylinositol bisphosphate (small molecule) up-regulates the activity of CADPS by chemical activation.
  Evidence (PMID 24363652; Homo sapiens, neuron): CAPS exhibits low affinity but functionally significant interactions with plasma membrane PIP2 via its central PH (pleckstrin homology) domain (82, 111). PIP2 enhanced CAPS stimulation of SNARE-dependent liposome fusion with wild-type but not with mutant PH domain CAPS proteins